Source: MiMeDB, the Microbial Metabolites Database

Reactions (main precursor => main product):
Caffeic acid => 3-(3-Hydroxyphenyl)propanoic acid

Reaction type: multistep reaction by bacteria